Organism: Homo sapiens

Regulation collected from pathway and interaction resources:
1. Binding partners, no direction known: GOT1 [HPRD, SPIKE; PMID 16169070]

Intercellular roles and location: intracellular, ion channel, plasma membrane, transmembrane, transporter

Target: TMEM120A
Identifier: Q9BXJ8
Protein name: Transmembrane protein 120A